phosphatidylinositol 3-phosphate
Canis lupus familiaris, Comparative Toxicogenomics Database, MeSH C055525

Interactions in context:
- 2-(4-morpholinyl)-8-phenyl-4H-1-benzopyran-4-one inhibits the reaction [[Norepinephrine results in increased activity of PIK3CG protein] which results in increased chemical synthesis of phosphatidylinositol 3-phosphate] (PMID 15958164)
- [Clonidine results in increased activity of PIK3CG protein] which results in increased chemical synthesis of phosphatidylinositol 3-phosphate (PMID 15958164)
- [Norepinephrine results in increased activity of PIK3CG protein] which results in increased chemical synthesis of phosphatidylinositol 3-phosphate (PMID 15958164)
- Yohimbine inhibits the reaction [[Clonidine results in increased activity of PIK3CG protein] which results in increased chemical synthesis of phosphatidylinositol 3-phosphate] (PMID 15958164)
